Organism: Arabidopsis thaliana (Mouse-ear cress)

Sub-pathway: 5-aminolevulinate from L-glutamyl-tRNA(Glu)
Step 1 of 2: Glutamyl-tRNA reductase 1, chloroplastic, gene HEMA1 (At1g58290), UniProt P42804, EC 1.2.1.70
  (S)-4-amino-5-oxopentanoate + tRNA(Glu) + NADP(+) = L-glutamyl-tRNA(Glu) + NADPH + H(+) [RHEA:12344] PMID:7908550
  Regulation: Negatively regulated by FLU and heme.
  Location: Plastid, chloroplast membrane
Step 1 of 2: Glutamyl-tRNA reductase 2, chloroplastic, gene HEMA2 (At1g09940), UniProt P49294, EC 1.2.1.70
  (S)-4-amino-5-oxopentanoate + tRNA(Glu) + NADP(+) = L-glutamyl-tRNA(Glu) + NADPH + H(+) [RHEA:12344]
  Location: Plastid, chloroplast
Step 1 of 2: Probable glutamyl-tRNA reductase 3, chloroplastic, gene HEMA3 (At2g31250), UniProt Q9SJX1, EC 1.2.1.70
  (S)-4-amino-5-oxopentanoate + tRNA(Glu) + NADP(+) = L-glutamyl-tRNA(Glu) + NADPH + H(+) [RHEA:12344]
  Location: Plastid, chloroplast
Step 2 of 2: Glutamate-1-semialdehyde 2,1-aminomutase 1, chloroplastic, gene GSA1 (At5g63570), UniProt P42799, EC 5.4.3.8
  (S)-4-amino-5-oxopentanoate = 5-aminolevulinate [RHEA:14265] PMID:7908550
  Cofactors: pyridoxal 5'-phosphate
  Location: Plastid, chloroplast
  Evidence for the pathway: experimental (PMID:7908550)
Step 2 of 2: Glutamate-1-semialdehyde 2,1-aminomutase 2, chloroplastic, gene GSA2 (At3g48730), UniProt Q42522, EC 5.4.3.8
  (S)-4-amino-5-oxopentanoate = 5-aminolevulinate [RHEA:14265]
  Cofactors: pyridoxal 5'-phosphate
  Location: Plastid, chloroplast
  Evidence for the pathway: by similarity

Sub-pathway: coproporphyrinogen-III from 5-aminolevulinate
Step 1 of 4: Delta-aminolevulinic acid dehydratase 1, chloroplastic, gene HEMB1 (At1g69740), UniProt Q9SFH9, EC 4.2.1.24
  2 5-aminolevulinate = porphobilinogen + 2 H2O + H(+) [RHEA:24064]
  Cofactors: Mg(2+)
  Location: Plastid, chloroplast
Step 1 of 4: Probable delta-aminolevulinic acid dehydratase 2, chloroplastic, gene HEMB2 (At1g44318), UniProt Q94LA4, EC 4.2.1.24
  2 5-aminolevulinate = porphobilinogen + 2 H2O + H(+) [RHEA:24064]
  Cofactors: Mg(2+)
  Location: Plastid, chloroplast
Step 2 of 4: Porphobilinogen deaminase, chloroplastic, gene HEMC (At5g08280), UniProt Q43316, EC 2.5.1.61
  4 porphobilinogen + H2O => hydroxymethylbilane + 4 NH4(+) [RHEA:13185] PMID:8192681
  Cofactors: dipyrromethane
  Regulation: Inhibited by NH(3), heavy-metal ions, hydroxylamine and 2-bromoporphobilinogen. Not inhibited by N-ethylmaleimide.
  Location: Plastid, chloroplast
  Function: Tetrapolymerization of the monopyrrole PBG into the hydroxymethylbilane pre-uroporphyrinogen in several discrete steps.
Step 3 of 4: Uroporphyrinogen-III synthase, chloroplastic, gene UROS (At2g26540), UniProt O48721, EC 4.2.1.75
  hydroxymethylbilane = uroporphyrinogen III + H2O [RHEA:18965] PMID:18042043
  Location: Plastid, chloroplast
  Function: Catalyzes cyclization of the linear tetrapyrrole, hydroxymethylbilane, to the macrocyclic uroporphyrinogen III, a precursor of tetrapyrroles such as chlorophyll, heme and phycobilins.
  Evidence for the pathway: experimental (PMID:18042043)
Step 4 of 4: Uroporphyrinogen decarboxylase 1, chloroplastic, gene HEME1 (At3g14930), UniProt Q93ZB6, EC 4.1.1.37
  uroporphyrinogen III + 4 H(+) = coproporphyrinogen III + 4 CO2 [RHEA:19865]
  Location: Plastid, chloroplast
  Function: Catalyzes the decarboxylation of four acetate groups of uroporphyrinogen-III to yield coproporphyrinogen-III.
Step 4 of 4: Uroporphyrinogen decarboxylase 2, chloroplastic, gene HEME2 (At2g40490), UniProt O22886, EC 4.1.1.37
  uroporphyrinogen III + 4 H(+) = coproporphyrinogen III + 4 CO2 [RHEA:19865]
  Location: Plastid, chloroplast

Sub-pathway: protoporphyrinogen-IX from coproporphyrinogen-III (O2 route)
Step 1 of 1: Coproporphyrinogen-III oxidase 1, chloroplastic, gene CPX1 (At1g03475), UniProt Q9LR75, EC 1.3.3.3
  coproporphyrinogen III + O2 + 2 H(+) = protoporphyrinogen IX + 2 CO2 + 2 H2O [RHEA:18257]
  Location: Plastid, chloroplast. Plastid
  Function: Key enzyme in heme biosynthesis. Catalyzes the oxidative decarboxylation of propionic acid side chains of rings A and B of coproporphyrinogen III.
Step 1 of 1: Coproporphyrinogen-III oxidase 2, chloroplastic, gene CPX2 (At4g03205), UniProt Q93Z96, EC 1.3.3.3
  coproporphyrinogen III + O2 + 2 H(+) = protoporphyrinogen IX + 2 CO2 + 2 H2O [RHEA:18257]
  Location: Plastid, chloroplast
  Function: Key enzyme in heme biosynthesis. Catalyzes the oxidative decarboxylation of propionic acid side chains of rings A and B of coproporphyrinogen III (By similarity).

Sub-pathway: protoporphyrin-IX from protoporphyrinogen-IX
Step 1 of 1: Protoporphyrinogen oxidase 1, chloroplastic, gene PPOX1 (At4g01690), UniProt P55826, EC 1.3.3.4
  protoporphyrinogen IX + 3 O2 = protoporphyrin IX + 3 H2O2 [RHEA:25576] PMID:8982084
  Cofactors: FAD
  Regulation: Inhibited by acifluorfen.
  Location: Plastid, chloroplast
Step 1 of 1: Protoporphyrinogen oxidase 2, chloroplastic/mitochondrial, gene PPOX2 (At5g14220), UniProt Q8S9J1, EC 1.3.3.4
  protoporphyrinogen IX + 3 O2 = protoporphyrin IX + 3 H2O2 [RHEA:25576]
  Cofactors: FAD
  Location: Plastid, chloroplast. Mitochondrion
  Function: Catalyzes the 6-electron oxidation of protoporphyrinogen-IX to form protoporphyrin-IX.

Pathway: protoporphyrin-IX biosynthesis (porphyrin-containing compound metabolism) in Arabidopsis thaliana (Mouse-ear cress).
